A glycan

Properties
* Mass: 472.4
* Composition: (Glc)1 (LRha)2

The glycan described above: (Glc)1 (LRha)2
KEGG glycan G08696

Cross-references
* CCSD
* GlyTouCan: G69545IN
* JCGGDB: JCGG-STR014182
